Type: protein
Organism: Homo sapiens

Curated causal relations that act on it:
UBE4B (Ubiquitin conjugation factor E4 B) up-regulates the activity of [this protein] by polyubiquitination.
  Evidence (PMID 15466860; Rattus norvegicus, PC-12 cell; K27): E4B mediated the polyubiquitylation of [this protein] but did not affect its intracellular stability, suggesting that such modification of [this protein] is not a signal for its proteolysis. Polyubiquitylation of [this protein] by E4B required Lys(27) of ubiquitin. Expression of a dominant-negative mutant of E4B in rat pheochromocytoma PC12 cells resulted in inhibition of neurite extension induced either by nerve growth factor or by coexpression of [this protein] and constitutively active PKCzeta. These findings indicate that E4B serves as a ubiquitin ligase for [this protein] and thereby regulates its function but not its degradation. The polyubiquitin chain attached by E4B to [this protein] might therefore facilitate the interaction of [this protein] with an unidentified target that functions in neuritogenesis.

Regulated entity: FEZ1
Identifier: Q99689
Protein name: Fasciculation and elongation protein zeta-1